Organism: Homo sapiens

Regulation collected from pathway and interaction resources:
1. AR (Androgen receptor) regulates transcription of [this gene product] [HTRIdb; PMID 20610535]
2. FOXP3 (Forkhead box protein P3) regulates transcription of [this gene product] [HTRIdb; PMID 20554955]

Intercellular roles and location: intracellular

Target: LMOD3
Identifier: Q0VAK6
Protein name: Leiomodin-3